Abhd3 (Phospholipase ABHD3, Q91ZH7), Mus musculus

Lipid metabolism enzyme curated in SwissLipids (SLP:000001752). Curated reactions: 17.

1. 1 H2O + 1 1-tetradecanoyl-2-(9Z,12Z-octadecadienoyl)-sn-glycero-3-phosphocholine => 1 H+ + 1 tetradecanoate + 1 2-(9Z,12Z-octadecadienoyl)-sn-glycero-3-phosphocholine (RHEA:54389)
2. 1 H2O + 1 1-tetradecanoyl-2-(9Z,12Z-octadecadienoyl)-sn-glycero-3-phosphocholine => 1 1-tetradecanoyl-sn-glycero-3-phosphocholine + 1 H+ + 1 (9Z,12Z)-octadecadienoate (RHEA:54393)
3. 1 H2O + 1 1-tetradecanoyl-2-(5Z,8Z,11Z,14Z-eicosatetraenoyl)-sn-glycero-3-phosphocholine => 1 H+ + 1 2-(5Z,8Z,11Z,14Z-eicosatetraenoyl)-sn-glycero-3-phosphocholine + 1 tetradecanoate (RHEA:54397)
4. 1 1-tetradecanoyl-2-(4Z,7Z,10Z,13Z,16Z,19Z-docosahexaenoyl)-sn-glycero-3-phosphocholine + 1 H2O => 1 H+ + 1 tetradecanoate + 1 2-(4Z,7Z,10Z,13Z,16Z,19Z-docosahexaenoyl)-sn-glycero-3-phosphocholine (RHEA:54401)
5. 1 H2O + 1 1,2-ditetradecanoyl-sn-glycero-3-phosphocholine => 1 tetradecanoate + 1 H+ + 1 2-tetradecanoyl-sn-glycero-3-phosphocholine (RHEA:54405)
6. 1 H2O + 1 1-octadecanoyl-2-acetyl-sn-glycero-3-phosphocholine => 1 1-octadecanoyl-sn-glycero-3-phosphocholine + 1 acetate + 1 H+ (RHEA:54409)
7. 1 H2O + 1 1,2-ditetradecanoyl-sn-glycero-3-phosphocholine => 1 H+ + 1 tetradecanoate + 1 1-tetradecanoyl-sn-glycero-3-phosphocholine (RHEA:54457)
8. 1 H2O + 1 1-octadecanoyl-2-pentanoyl-sn-glycero-3-phosphocholine => 1 H+ + 1 Pentanoate + 1 1-octadecanoyl-sn-glycero-3-phosphocholine (RHEA:54461)
9. 1 1-octadecanoyl-2-hexanoyl-sn-glycero-3-phosphocholine + 1 H2O => 1 H+ + 1 1-octadecanoyl-sn-glycero-3-phosphocholine + 1 hexanoate (RHEA:54465)
10. 1 1-octadecanoyl-2-octanoyl-sn-glycero-3-phosphocholine + 1 H2O => 1 octanoate + 1 1-octadecanoyl-sn-glycero-3-phosphocholine + 1 H+ (RHEA:54469)
11. 1 1-octadecanoyl-2-nonanoyl-sn-glycero-3-phosphocholine + 1 H2O => 1 H+ + 1 1-octadecanoyl-sn-glycero-3-phosphocholine + 1 nonanoate (RHEA:54473)
12. 1 1-O-hexadecyl-2-nonadioyl-sn-glycero-3-phosphocholine + 1 H2O => 1 1-O-hexadecyl-sn-glycero-3-phosphocholine + 1 nonanedioate + 1 H+ (RHEA:54553)
13. 1-hexadecanoyl-2-nonadioyl-sn-glycero-3-phosphocholine + H2O => 1-hexadecanoyl-sn-glycero-3-phosphocholine + H+ + nonanedioate (RHEA:41389)
14. 1-hexadecanoyl-2-(9-oxononanoyl)-sn-glycero-3-phosphocholine + H2O => 9-oxononanoate + H+ + 1-hexadecanoyl-sn-glycero-3-phosphocholine (RHEA:41180)
15. 1-O-palmitoyl-2-O-(5-oxovaleryl)-sn-glycero-3-phosphocholine + H2O => 1-hexadecanoyl-sn-glycero-3-phosphocholine + H+ + 5-oxopentanoate (RHEA:40484)
16. 1-hexadecanoyl-2-glutaroyl-sn-glycero-3-phosphocholine + H2O => 1-hexadecanoyl-sn-glycero-3-phosphocholine + glutarate + H+ (RHEA:41160)
17. 1-O-hexadecyl-2-acetyl-sn-glycero-3-phosphocholine + H2O => 1-O-hexadecyl-sn-glycero-3-phosphocholine + acetate + H+ (RHEA:40480)